LYRM7 (Homo sapiens): relations recorded in Comparative Toxicogenomics Database
Gene-to-gene relations here were derived automatically, often by joining two papers through a shared chemical. They need not mean that one gene acts on the other.

LYRM7 has its expression controlled by ESR2 [PMID 20884965]; INS [PMID 28628672].
LYRM7 has its state changed by OGA.
LYRM7 is affected by 2,3,7,8-tetrachlorodibenzodioxine [PMID 20106945, 21632981, 22574217]; 3-isobutyl-1-methyl-7H-xanthine [PMID 28628672]; 4,4'-sulfonyldiphenol [PMID 28628672]; N(alpha)-methyl-L-tryptophan [PMID 31054353]; Resveratrol [PMID 23557933]; aflatoxin B1 [PMID 27153756]; all-trans-retinoic acid [PMID 33167477]; benzo[a]pyrene diol epoxide I [PMID 20018196]; bisphenol A [PMID 28628672]; crotonaldehyde [PMID 20471460]; cyclosporin A [PMID 20106945, 25562108]; dexamethasone [PMID 28628672]; enzyme inhibitor [PMID 23301498]; folic acid [PMID 21867686]; genistein [PMID 20884965]; indometacin [PMID 28628672]; lead diacetate [PMID 22839698]; methyl methanesulfonate [PMID 23649840]; methylmercury chloride [PMID 28001369]; valproic acid [PMID 23179753, 25979313]; zinc protoporphyrin [PMID 22839698].